Candidate Homo sapiens genes, from OCR of the figure and alias matching: TAGLN, MRTFB, TPM1, CALD1

Caption: Model of Rho/F-actin pathway repression by EWS-FLI1 via MRTFB/YAP-1/TEAD transcriptional perturbation. A673/TR/shEF: left: EWS-FLI1-low state: EWS-FLI1 binds to distal genomic elements of EWS-FLI1-anticorrelated target genes and thereby likely hinders MRTFB/YAP-1/TEAD interaction and transcriptional activation of genes involved in actin–cytoskeletal structure (TAGLN, TPM-1 and CALD-1) or are involved in binding to the extracellular matrix (ECM) and insulin growth factors (IGF; CYR61, CTGF). Low expression of these genes might affect cytoskeletal integrity due to compromised actin polymerization and upstream signalling via ECM–receptor interactions. As a consequence, cells exhibit few focal adhesions and stress fibres (F-actin filaments) and F-actin polymerization is reduced., Right: upon knockdown of EWS-FLI1 (EWS-FLI1-low), expression of MRTFB/YAP-1/TEAD target genes, which regulate cytoskeletal key factors, is increased and thereby likely promoting signalling via Rho both upstream and downstream of actin polymerization. Consequently, cell morphology is drastically altered with increased numbers of focal adhesions and stress fibres as compared to the high EWS-FLI1 cell state.
Paper: EWS-FLI1 perturbs MRTFB/YAP-1/TEAD target gene regulation inhibiting cytoskeletal autoregulatory feedback in Ewing sarcoma. A M Katschnig, et al. Oncogene. 2017 Oct 26;36(43):5995-6005. PMC5666320, Figure 6
Pathway figure: Model of Rho/F-actin pathway repression by EWS-FLI1 via MRTFB/YAP-1/TEAD transcriptional perturbation
